Organism: Homo sapiens

Regulation collected from pathway and interaction resources:
- SP1 (Transcription factor Sp1) induces transcription of [this gene product] [ExTRI, TRRUST, DoRothEA confidence D; PMID 15263012, 16873896, 17656364]
- AR (Androgen receptor) regulates transcription of [this gene product] [HTRIdb; PMID 20610535]
- E2F4 (Transcription factor E2F4) regulates transcription of [this gene product] [HTRIdb; PMID 17531812]
- ETS1 (Protein C-ets-1) induces transcription of [this gene product] [ExTRI, NTNU.Curated; PMID 17656364]
- FOXP3 (Forkhead box protein P3) regulates transcription of [this gene product] [HTRIdb; PMID 20554955]

Intercellular roles and location: intracellular, transmembrane

Target: B4GALT5
Identifier: O43286
Protein name: Beta-1,4-galactosyltransferase 5